lead chloride
Saccostrea glomerata, Comparative Toxicogenomics Database, MeSH C029891

Lead chloride results in decreased expression of protein:
- DDX4, MDH1, MLC-C (PMID 22030410)

Lead chloride results in decreased expression of mRNA:
- DEF (PMID 23545341)

Lead chloride results in increased expression of protein:
- SOD3 (PMID 22030410)
